Organism: Homo sapiens

Regulation collected from pathway and interaction resources:
LAMA1+LAMB1+LAMC1 complex activates [this complex] [SIGNOR; PMID 12123670, 2351695]
ADAM9 (Disintegrin and metalloproteinase domain-containing protein 9) acts on [this complex] [ICELLNET; PMID 15361064]
CCN1 (CCN family member 1) acts on [this complex] [Baccin2019; PMID 16988024]
DOK1 (Docking protein 1) inhibits [this complex] [SIGNOR; PMID 19118207]
ITGB1BP1 (Integrin beta-1-binding protein 1) inhibits [this complex] [SIGNOR; PMID 19118207]
LAMA3+LAMB3+LAMC2 complex activates [this complex] [SIGNOR; PMID 12123670]
LAMA4+LAMB1+LAMC1 complex activates [this complex] [SIGNOR; PMID 12123670]
LAMA5+LAMB1+LAMC1 complex activates [this complex] [SIGNOR; PMID 12123670]
MDK (Midkine) acts on [this complex] [CellChatDB, Cellinker; PMID 28356350]
TLN1 (Talin-1) activates [this complex] [SIGNOR; PMID 19118207]
TSPAN1 (Tetraspanin-1) acts on [this complex] [ICELLNET; PMID 18851943]
Signalling regulators without a cited paper, each acts on [this complex]: LAMA1, LAMA2, LAMA3, LAMA4, LAMA5, LAMB1, LAMB2, LAMB3, LAMC2, LAMC3 [CellChatDB]; LAMC1 [CellChatDB, CellPhoneDB]

Intercellular roles and location: adhesion, cell adhesion, cell surface, cell surface ligand, ecm, extracellular, intracellular, matrix adhesion, plasma membrane, plasma membrane transmembrane, receptor, transmembrane

Target: ITGA6+ITGB1
Identifier: complex of P05556_P23229